carbazole degradation

Organisms with evidence: Sphingomonas sp. XLDN2-5, Pseudomonas sp. CA10, Escherichia coli str. K-12 substr. MG1655, Bacillus subtilis subsp. subtilis str. 168
Source: MetaCyc

Reaction steps:
1. 9H carbazole + oxygen + NAD(P)H + H+ => 2'-aminobiphenyl-2,3-diol + NAD(P)+ (EC 1.14.12.22; RXN-11511)
   enzyme: carbazole 1,9a-dioxygenase [Sphingomonas sp. XLDN2-5], encoded by fdr (D5IGG6) + carAc (D5IGG4) + carAa (D5IGG0); cofactors: a Rieske [2Fe-2S] iron-sulfur cluster
2. 2'-aminobiphenyl-2,3-diol + oxygen => H+ + (2E,4E)-6-(2-aminophenyl)-2-hydroxy-6-oxohexa-2,4-dienoate (EC 1.13.11.39; RXN-11542)
   enzyme: 2'-aminobiphenyl-2,3-diol 1,2-dioxygenase [Pseudomonas sp. CA10], encoded by carBb (Q8GI18) + carBa (Q8GI19); cofactors: Fe2+
3. (2E,4E)-6-(2-aminophenyl)-2-hydroxy-6-oxohexa-2,4-dienoate + H2O => H+ + anthranilate + (2E)-2-hydroxypenta-2,4-dienoate (EC 3.7.1.13; RXN-11543)
   enzyme: 2-hydroxy-6-oxo-6-(2'-aminophenyl)-hexa-2,4dienoate hydrolase [Pseudomonas sp. CA10], encoded by carC (Q9AQM4)
4. (2E)-2-hydroxypenta-2,4-dienoate <=> 2-oxopent-4-enoate (RXN-19492)
   enzyme: tautomerase [Escherichia coli], encoded by pptA (b1461); located in cytosol
5. 2-oxopent-4-enoate <=> (2Z)-2-hydroxypenta-2,4-dienoate (EC 5.3.2.M1; RXN-7282; spontaneous)
   enzyme: 2-oxopent-4-enoate tautomerase [Bacillus subtilis], encoded by ywhB (BSU37540)
   follows step 3

Genes (8): fdr, carAc, carAa, carBb, carBa, carC, pptA, ywhB

Identifier: PWY-6550
Pathway class: Aromatic Compound Degradation
Expected taxonomic range: Bacteria
